Tetradecanoylphorbol Acetate
Equus caballus, Comparative Toxicogenomics Database, MeSH D013755

Effects on cell and tissue processes:
- Benzoic Acid promotes the reaction [Tetradecanoylphorbol Acetate results in increased reactive oxygen species metabolic process], in Neutrophils (PMID 24060682)
- caffeic acid inhibits the reaction [Tetradecanoylphorbol Acetate results in increased reactive oxygen species metabolic process], in Neutrophils (PMID 24060682)
- ferulic acid inhibits the reaction [Tetradecanoylphorbol Acetate results in increased reactive oxygen species metabolic process], in Neutrophils (PMID 24060682)
- Gallic Acid inhibits the reaction [Tetradecanoylphorbol Acetate results in increased reactive oxygen species metabolic process], in Neutrophils (PMID 24060682)
- gamma-resorcylic acid promotes the reaction [Tetradecanoylphorbol Acetate results in increased reactive oxygen species metabolic process], in Neutrophils (PMID 24060682)
- Propyl Gallate inhibits the reaction [Tetradecanoylphorbol Acetate results in increased reactive oxygen species metabolic process], in Neutrophils (PMID 24060682)
- protocatechuic acid inhibits the reaction [Tetradecanoylphorbol Acetate results in increased reactive oxygen species metabolic process], in Neutrophils (PMID 24060682)
- Salicylic Acid promotes the reaction [Tetradecanoylphorbol Acetate results in increased reactive oxygen species metabolic process], in Neutrophils (PMID 24060682)
- syringic acid inhibits the reaction [Tetradecanoylphorbol Acetate results in increased reactive oxygen species metabolic process], in Neutrophils (PMID 24060682)
- Tetradecanoylphorbol Acetate results in increased reactive oxygen species metabolic process, in Neutrophils (PMID 24060682)
- [Curcumin analog co-treated with 2-Hydroxypropyl-beta-cyclodextrin] inhibits the reaction [Tetradecanoylphorbol Acetate results in increased superoxide anion generation], in Neutrophils (PMID 30342014)
- Curcumin analog inhibits the reaction [Tetradecanoylphorbol Acetate results in increased superoxide anion generation], in Neutrophils (PMID 30342014)
- Curcumin inhibits the reaction [Tetradecanoylphorbol Acetate results in increased superoxide anion generation], in Neutrophils (PMID 30342014)
- Tetradecanoylphorbol Acetate results in increased superoxide anion generation, in Neutrophils (PMID 30342014)
